ZNF675 (zinc finger protein 675)
Signalling relations curated in SPIKE. Organism: Homo sapiens.

Interacts with: TRAF6 (Y2H) [PMID 11751921, 17145710]; LMO4 (Y2H) [PMID 15231748]